Ligand: DIP-alpha
Organism: Drosophila melanogaster

Receptors in cell-cell communication lists:
1. dpr10: listed by FlyPhoneDB2; other; high rank; annotation
2. dpr6: listed by FlyPhoneDB2; other; high rank; annotation